Pathway figure: Working model illustrating the possible interplay between ACase and ferroptosis in senescent cells
Paper: Acid ceramidase modulates the lipid profile and exacerbates sensitivity to ferroptosis in senescent cells. David Soriano-Castell, et al. Res Sq. 2025 Nov 28;NA(NA). PMC12676438, F6
Candidate Homo sapiens genes, from OCR of the figure and alias matching: SMS, GPX4, LPO, ACSL4

Caption: The upregulation of ACase in senescent cells would increase the pool of SFA/MUFA from the Cer breakdown (1). Through the Kennedy pathway (2) and/or the Lands cycle (3), increased sn-2SFA/PUFA-PL would lead to an accumulation of sn-2PUFA-PL, priming the cell membranes for LPO and ferroptosis (4). SM, sphingomyelin; Cer, ceramide; SFA, saturated fatty acid; MUFA, monounsaturated fatty acid; PUFA, polyunsaturated fatty acid; PL, phospholipid; ROS, reactive oxygen species; LPO, lipid peroxidation; GSH, reduced glutathione; GSSG, oxidized glutathione
